Caption: The proposed biosynthetic pathway of aerobactin (65).
Paper: Chemistry and Biology of Siderophores from Marine Microbes. Jianwei Chen, et al. Mar Drugs. 2019 Oct;17(10):562. PMC6836290, Scheme 5
Pathway figure: The proposed biosynthetic pathway of aerobactin (65)
